Putrescine Biosynthesis (MetaCyc pathway class)

ModelSEED biochemistry holds 6 reactions in this class.

Broader classes: L-arginine Degradation; Amine and Polyamine Biosynthesis; Proteinogenic Amino Acid Degradation; Amino Acid Degradation; Degradation/Utilization/Assimilation

Pathways whose reactions all fall in this class (8):
- arginine dependent acid resistance (1 reactions)
- L-arginine degradation III (arginine decarboxylase/agmatinase pathway) (2 reactions)
- L-arginine degradation IV (arginine decarboxylase/agmatine deiminase pathway) (3 reactions)
- L-arginine degradation VII (arginase 3 pathway) (1 reactions)
- putrescine biosynthesis I (2 reactions)
- putrescine biosynthesis II (3 reactions)
- putrescine biosynthesis III (1 reactions)
- putrescine biosynthesis IV (4 reactions)